PPS1 (SGD:S000000480)
Organism: Saccharomyces cerevisiae S288C
Type: Gene Ontology causal activity model

Annotated activities:
- PPS1 acts in nuclear DNA replication [mutant phenotype: PMID 9083070]
- PPS1 has protein tyrosine/serine/threonine phosphatase activity [direct assay: PMID 9083070]
Other statements:
- PPS1 has no recorded location [no data found: GO_REF:0000015]